Curated chemical-gene interactions, Comparative Toxicogenomics Database
Organism: Rattus norvegicus

The compound results in increased expression of mRNA:
- Acaca, Adipoq, Adrb3, Cpt1b, Fabp4, Fasn, Ide, Insr, Irs1, Lipe, Lpl, Nampt, Pde3b, Pnpla3, Ppara, Ppard, Pparg, Retn, Slc27a1, Slc2a4, Srebf1, Tnf, Ucp1, Ucp2, Ucp3 (PMID 20184727)

The compound results in increased activity of protein:
- Gk (PMID 12736183)

The compound results in increased expression of mRNA alternative form:
- Pparg (PMID 20184727)

Interactions in context:
- the compound binds to and results in increased activity of ADRB3 protein (PMID 11275008, 18651730, 7815362)

Effects on cell and tissue processes:
- the compound results in increased import into cell, in Adipose Tissue, Brown (PMID 29650773)
- [the compound results in increased import into cell] which results in increased import of 5-((3-fluoromethoxy)phenyl)-3-(1-phenylethylamino)-1-(4-trifluoromethylphenyl)pyrrolidin-2-one, in Adipose Tissue, Brown (PMID 29650773)
- [the compound results in increased import into cell] which results in increased metabolism of Glucose, in Adipose Tissue, Brown (PMID 29650773)
- the compound results in increased lipid catabolic process, in Adipocytes, White (PMID 10344530)

Compound: disodium (R,R)-5-(2-((2-(3-chlorophenyl)-2-hydroxyethyl)-amino)propyl)-1,3-benzodioxole-2,3-dicarboxylate (MeSH C076126)
